Operon: queC to queF operon
Species: Bacillus subtilis 168
Database: SubtiWiki

Genes in order:
1. queC (BSU_13720): unknown
2. queD (BSU_13730): 6-pyruvoyltetrahydropterin synthase
3. queE (BSU_13740): 7-carboxy-7-deazaguanine (CDG) synthase
4. queF (BSU_13750): nitrile reductase

Antitermination: preQ1 riboswitch
